Crosstalk Between Nrf2 and AMPK Signal Pathways Is Important for the Anti-Inflammatory Effect of Berberine in LPS-Stimulated Macrophages and Endotoxin-Shocked Mice
The Crosstalk Between Nrf2 and AMPK Signal Pathways Is Important for the Anti-Inflammatory Effect of Berberine in LPS-Stimulated Macrophages and Endotoxin-Shocked Mice. Chunfen Mo, et al. Antioxid Redox Signal. 2014 Feb 1;20(4):574-588. PMC3901384, F9

Schematic overview of the crosstalk between AMPK and Nrf2 pathways induced by BBR in LPS-stimulated inflammation. It was known that LPS activates NF-κB pathway and prompts inflammation through TLR4, and Nrf2 activation is crucial for antioxidative and anti-inflammation reaction. One the other hand, comparing to its homeostatic effect on energy metabolism, the anti-inflammatory role of AMPK is a lately finding with mechanistic unknowns. Based on the present study, we propose a cascade-flow initiated by berberine in LPS-treated macrophages, which starts from AMP/ATP ratio elevation and AMPK activation, but goes to the phosphorylation and nuclear distribution of Nrf2 protein, the up-regulation of Nrf2-targeted antioxidative genes, the suppression of NF-κB-mediated inflammatory response, the reduced ROS production and even alleviated in vivo inflammation, sequentially. Thus, the interaction between AMPK and Nrf2 pathways plays an important role in inflammation suppression. ↓, activation; ⊥, inhibition.
